(+)-pisatin biosynthesis (MetaCyc pathway; reactions matched in BKMS-react)

- (+)-6a-hydroxymaackiain 3-O-methyltransferase (EC 2.1.1.270): S-adenosyl-L-methionine + (+)-6a-hydroxymaackiain = S-adenosyl-L-homocysteine + (+)-pisatin
   note: natural substrates
   ids: KEGG R07750; MetaCyc RXN-4002; SABIO-RK 14605; BRENDA BR49300
-  (EC 4.2.1): (3R,4R)-3-(6-hydroxy-1,3-benzodioxol-5-yl)-3,4-dihydro-2H-chromene-4,7-diol = 7,2'-dihydroxy-4,5'-methylenedioxyisoflav-3-ene + H2O
   note: natural substrates
   ids: MetaCyc RXN-16376
-  (EC 1.14.13): 7,2,2'-trihydroxy-4,5'-methylenedioxyisoflav-3-ene + dioxygen + NADPH + H+ = (3R,4R)-7,2,4,2'-tetrahydroxy-4,5'-methylenedioxyisoflav-3-ene + H2O + NADP+
   note: natural substrates
   ids: MetaCyc RXN-18746
-  (EC 1.14.14): (+)-maackiain + reduced [NADPH-hemoprotein reductase] + dioxygen = (+)-6a-hydroxymaackiain + oxidized [NADPH-hemoprotein reductase] + H2O
   note: natural substrates, generic, protein
   ids: MetaCyc RXN-4561
- no enzyme assigned: (-)-maackiain = (+)-maackiain
   note: natural substrates
   ids: MetaCyc RXN-2054
-  (EC 4.2.1): 7,2'-dihydroxy-4,5'-methylenedioxyisoflav-3-ene + H2O = 7,2,2'-trihydroxy-4,5'-methylenedioxyisoflav-3-ene
   note: natural substrates
   ids: MetaCyc RXN-18745
-  (EC 4.2.1): (3R,4R)-7,2,4,2'-tetrahydroxy-4,5'-methylenedioxyisoflav-3-ene = (+)-6a-hydroxymaackiain + H2O
   note: natural substrates
   ids: MetaCyc RXN-16377
Gene names in square brackets are Swiss-Prot proteins with that EC number.